Lac Operon (SMP0000971, PW000955)

Organism: Escherichia coli
Category: Metabolite Pathway / Signaling

Description
The lac operon in E. coli produces three proteins that are used to metabolize lactose in the absence of glucose. If glucose is present in the cell, cAMP levels will be low, and only a small amount will be able to bind to the cAMP-activated global transcriptional regulator (CRP or CAP). Without cAMP bound, the protein is unactivated, and cannot bind to the activator binding site of the operon. However, when glucose levels are low, cAMP levels are higher, and more can bind to and activate CRP, allowing it to activate the operon. At the same time, if lactose levels in the cell are low, there will be minimal amounts of allolactose produced by any beta-galactosidase present currently in the cell. Allolactose is necessary to bind to the lactose operon repressor, and without allolactose bound to the repressor, it is tightly bound to the operator region of the operon. However, when concentrations of lactose are higher in the cell, more allolactose is produced, and when it binds to the repressor, the repressor cannot bind to the operator, freeing it and allowing RNA polymerase to bind. This, combined with the binding of the CRP protein to the activator binding site leads to all three genes in the operon being transcribed. The first gene, lacZ, encodes the protein beta-galactosidase, an enzyme that hydrolyzes beta-galactosides into monosaccharides. In this instance, it hydrolyzes lactose into glucose and galactose. In some cases, it can also cause the isomerization of lactose into allolactose. The second gene, lacY, encodes the protein lactose permease, which is a transport protein that pumps lactose into the cell by using a proton gradient that also flows into the cell. Finally, the last gene, lacA, encodes the protein galactoside O-acetyltransferase, an enzyme that catalyzes the transfer of the acetyl group of acetyl-CoA to beta-galactosides. This specific protein is not known to be important to the lac operon, but may be important in detoxifying the bacteria by preventing acetylated galactosides from re-entering the cell.

Proteins
Galactoside O-acetyltransferase (lacA, P07464); Lactose operon repressor (lacI, P03023); Beta-galactosidase (lacZ, P00722); cAMP-activated global transcriptional regulator CRP (crp, P0ACJ8); Lactose permease (lacY, P02920)

Metabolites
Allolactose; D-Glucose; cAMP; α-Lactose

Steps
1. Galactoside O-acetyltransferase => Galactoside O-acetyltransferase (lacA); in Cytoplasm
2. Galactoside O-acetyltransferase => ρ-independent terminator; in Cytosol
3. Lactose permease => Lactose permease (lacY); in Cytosol
4. cAMP-activated global transcriptional regulator CRP (crp) + 2 cAMP => cAMP+CAP (crp); in Cytoplasm
5. α-Lactose => Allolactose; catalysed by β-galactosidase (lacZ); in Cytosol
6. Activator binding site => Promoter; in Cytosol
7. Promoter => operator
8. operator => β-galactosidase
9. β-galactosidase => β-galactosidase (lacZ); in Cytoplasm

Regulation
Allolactose activates (+) Lactose operon repressor (lacI)
Lactose operon repressor (lacI) inhibits (-) operator
cAMP+CAP (crp) activates (+) Activator binding site
D-Glucose activates (+) cAMP

References
PMID 22079752, PMID 3901000, PMID 2129526, PMID 8566797, PMID 23142347, PMID 6313347, PMID 17126292, PMID 9278503, PMID 7578103, PMID 6444453, PMID 3922433, PMID 355891, PMID 16738553, PMID 6280141, PMID 6280140